Relations of Homo sapiens TRBV7-3 in Comparative Toxicogenomics Database, through Pathway Commons

TRBV7-3 is affected by S-(1,2-dichlorovinyl)-L-cysteine [PMID 35811015].